Regulon: Rex regulon
Organism: Desulfohalobium retbaense DSM 5692
Source: RegPrecise 3
Regulator type: Transcription factor
Regulation mode: repressor
Size: 34 genes in 10 operons
Method: comparative genomics reconstruction; positions are relative to the first gene's start codon
Biological process: Energy metabolism
Effector: NADH
Regulator family: Rex
Regulator locus tag: Dret_2085
Regulog: Rex - Desulfovibrionales

Regulated operons:
Operon atpI1-atpI2-atpB-atpE
  Site: CTTGTGAATGAATGCACGAA at -11 (score 4.6)
  atpI1 (Dret_2089): ATP synthase protein I
  atpI2 (Dret_2088): ATP synthase protein I2
  atpB (Dret_2087): ATP synthase A chain (EC 3.6.3.14)
  atpE (Dret_2086): ATP synthase C chain (EC 3.6.3.14)
Operon rex
  Site: ATTGTGAAATTTAGAGCAAA at -19 (score 4.5)
  rex (Dret_2085): Redox-sensing transcriptional repressor Rex
Operon adk
  Site: TTTGTGAAATTTTTCTTCAG at -29 (score 4.8)
  adk (Dret_1683): Adenylate kinase (EC 2.7.4.3)
Operon qrcA-qrcB-qrcC-qrcD
  Sites: ATCGTGAAATTTTTCATGAG at -176 (score 4.8); CTCGTGAAATTGTGCACAGG at -102 (score 4.7)
  qrcA (Dret_0270): cytochrome c class III family protein
  qrcB (Dret_0271): molybdopterin oxidoreductase, molybdopterin-binding subunit, putative
  qrcC (Dret_0272): molybdopterin oxidoreductase, iron-sulfur cluster-binding subunit, putative
  qrcD (Dret_0273): molybdopterin oxidoreductase, transmembrane subunit, putative
Operon sat
  Sites: CTTGTGCAATAGCGCACAAG at -273 (score 4.8); ATTGATAAAAAAATCACAAA at -130 (score 5.1)
  sat (Dret_1968): Sulfate adenylyltransferase, dissimilatory-type (EC 2.7.7.4)
Operon ppaC
  Site: TTTGTGCTATTTGGCACAAA at -84 (score 5.3)
  ppaC (Dret_1594): Manganese-dependent inorganic pyrophosphatase
Operon apsB-apsA-qmoA-qmoB-qmoC-Dret_1962
  Site: CTTGCGCTAAATTTCACTTT at -167 (score 4.4)
  apsB (Dret_1967): Adenylylsulfate reductase beta-subunit (EC 1.8.99.2)
  apsA (Dret_1966): Adenylylsulfate reductase alpha-subunit (EC 1.8.99.2)
  qmoA (Dret_1965): quinone-interacting membrane-bound oxidoreductase complex subunit A
  qmoB (Dret_1964): quinone-interacting membrane-bound oxidoreductase complex subunit B
  qmoC (Dret_1963): quinone-interacting membrane-bound oxidoreductase complex subunit C
  Dret_1962: hypothetical protein
Operon dsrA-dsrB-dsrD
  Site: GTTGTACGAAAAATCACAAT at -109 (score 4.1)
  dsrA (Dret_0244): Sulfite reductase alpha subunit (EC 1.8.99.1)
  dsrB (Dret_0245): Sulfite reductase beta subunit (EC 1.8.99.1)
  dsrD (Dret_0246): Dissimilatory sulfite reductase D
Operon atpF1-atpF2-atpH-atpA-atpG-atpD-atpC
  Site: TTTGAACCAAAATTCACATA at -35 (score 4.3)
  atpF1 (Dret_2217): ATP synthase B' chain (EC 3.6.3.14)
  atpF2 (Dret_2216): ATP synthase F0, B subunit
  atpH (Dret_2215): ATP synthase delta chain (EC 3.6.3.14)
  atpA (Dret_2214): ATP synthase alpha chain (EC 3.6.3.14)
  atpG (Dret_2213): ATP synthase gamma chain (EC 3.6.3.14)
  atpD (Dret_2212): ATP synthase beta chain (EC 3.6.3.14)
  atpC (Dret_2211): ATP synthase epsilon chain (EC 3.6.3.14)
Operon Dret_0234-dsrM-dsrK-dsrJ-dsrO-dsrP
  Site: AATGTGAAATTCGGCACACA at -70 (score 3.8)
  Dret_0234: hypothetical protein
  dsrM (Dret_0235): Sulfite reduction-associated complex DsrMKJOP protein DsrM (= HmeC)
  dsrK (Dret_0236): Sulfite reduction-associated complex DsrMKJOP protein DsrK (=HmeD)
  dsrJ (Dret_0237): Sulfite reduction-associated complex DsrMKJOP multiheme protein DsrJ (=HmeF)
  dsrO (Dret_0238): Sulfite reduction-associated complex DsrMKJOP iron-sulfur protein DsrO (=HmeA)
  dsrP (Dret_0239): Sulfite reduction-associated complex DsrMKJOP protein DsrP (= HmeB)
